# Halperin-Birk syndrome
KEGG disease H03035
Category: Congenital malformation

Halperin-Birk syndrome (HLBKS) is a lethal autosomal recessive neurological syndrome characterized by spastic quadriplegia with multiple contractures, profound developmental delay and convulsions. Brain MRIs of patients demonstrate microcephaly, semilobar holoprosencephaly and agenesis of corpus callosum. It has been reported that mutations in SEC31A cause this syndrome. SEC31A encodes a component of the COP-II complex, trafficking newly synthesized proteins from the endoplasmic reticulum to the Golgi.

Genes
- SEC31A (SEC31 homolog A, COPII component)

Networks
- Lysosome biogenesis (nt06550)

Classification
- Human diseases in ICD-11 classification > 20 Developmental anomalies > LD90  Conditions with disorders of intellectual development as a relevant clinical feature
- Pathway-based classification of diseases > Cellular process > nt06550  Lysosome biogenesis

Cross-references
- ICD-11: LD90.Y
- OMIM: 618651

References
- Halperin D et al. SEC31A mutation affects ER homeostasis, causing a neurological syndrome. J Med Genet 56:139-148 (2019) doi:10.1136/jmedgenet-2018-105503
